Transcription factor: Fli1 (Fli1 proto-oncogene, ETS transcription factor)
Organism: Mus musculus
Source: TRRUST v2
Content: regulatory links found by sentence-based text mining and checked by hand

Activated targets (10):
- Fli1 (Fli1 proto-oncogene, ETS transcription factor): PMID 19829305
- Tert (telomerase reverse transcriptase): PMID 14678994
- Smad6 (SMAD family member 6): PMID 21576367
- Erg (ETS transcription factor): PMID 21536859
- Itga2b (integrin alpha 2b): PMID 10210321, 12356738
- Ezh2 (enhancer of zeste 2 polycomb repressive complex 2 subunit): PMID 19289832
- Ccl2 (C-C motif chemokine ligand 2): PMID 25108845
- Ccn1 (cellular communication network factor 1): PMID 25421497
- Upp1 (uridine phosphorylase 1): PMID 16537893
- Lyl1 (lymphoblastomic leukemia 1): PMID 17053063

Repressed targets (2):
- Inpp5d (inositol polyphosphate-5-phosphatase D): PMID 20445019
- Rb1 (RB transcriptional corepressor 1): PMID 10330185

Targets, direction not stated (1):
- Mmp13 (matrix metallopeptidase 13): PMID 9178763
